Source: MetaCyc pathway diagram

Processes:
1. tyr + H+ => tyramine + CO2
   catalysed by: dopa decarboxylase / tyrosine decarboxylase; MfnA (needs or is activated by PLP) (inhibited by hydroxylamine, o-methylhydroxylamine); tyrosine decarboxylase; tyrosine decarboxylase / dopa decarboxylase; tyrosine decarboxylase 2
2. tyramine + O2 + H2O => hydrogen peroxide + ammonium + (4-hydroxyphenyl)acetaldehyde
   catalysed by: tyramine oxidase (TynA, TynB)
3. (4-hydroxyphenyl)acetaldehyde + H+ + NADH => 4-tyrosol + NAD+
   catalysed by: alcohol dehydrogenase II; alcohol dehydrogenase I; alcohol dehydrogenase V; alcohol dehydrogenase IV; alcohol dehydrogenase III
4. 4-tyrosol + UDP-α-D-glucose => H+ + UDP + salidroside
   catalysed by: tyrosol UDP-glucosyltransferase; tyrosol UDP glucosyltransferase

The pathway described above is: salidroside biosynthesis

Identifier: PWY-6802
